Expression of genes in the canonical complement system pathway
Cryptococcus inositol utilization modulates the host protective immune response during brain infection. Tong-Bao Liu, et al. Cell Commun Signal. 2014;12:51. PMC4172957, Figure 6

Expression of genes in the canonical complement system pathway. (A) Interaction and expression of canonical complement system pathway genes in the wild type H99-infected animals. (B) Interaction and expression of canonical complement system pathway genes in the mutant-infected animals. Shapes in red are up-regulated and the intensity of shape colors is relative to the level of gene expression (dark color denotes stronger expression).

Possible Homo sapiens genes, matched automatically to the figure's text: C3, C4A, C4B, C6, C5, CS
